Pathway: urea cycle
Organism: Aspergillus nidulans (strain FGSC A4 / ATCC 38163 / CBS 112.46 / NRRL 194 / M139) (Emericella nidulans)

Class: Nitrogen metabolism

Sub-pathway: L-ornithine and urea from L-arginine
Step 1 of 1: Arginase, gene agaA, UniProt Q12611, EC 3.5.3.1
  L-arginine + H2O = urea + L-ornithine [RHEA:20569]
  Cofactors: Mn(2+)
  Regulation: Allosterically activated by L-arginine.
  Function: Catalyzes the hydrolysis of L-arginine into urea and L-ornithine.
  Evidence for the pathway: by similarity
